Ortholog: 7-chloro-L-tryptophan oxidase
KEGG ortholog K19884
Symbol: rebO
EC: 1.4.3.23

Reactions catalysed:
* 7-Chloro-L-tryptophan + Oxygen <=> 2-Imino-3-(7-chloroindol-3-yl)propanoate + Hydrogen peroxide (R09560)

Pathways:
* Staurosporine biosynthesis (map00404)
* Metabolic pathways (map01100)
* Biosynthesis of secondary metabolites (map01110)

Modules:
* Rebeccamycin biosynthesis, tryptophan => rebeccamycin (M00789)

Functional classification:
* Enzymes > 1. Oxidoreductases > 1.4  Acting on the CH-NH2 group of donors > 1.4.3  With oxygen as acceptor > 1.4.3.23  7-chloro-L-tryptophan oxidase

Cross-references:
* COG: COG1231

References:
* Nishizawa T et al. Molecular analysis of the rebeccamycin L-amino acid oxidase from Lechevalieria aerocolonigenes ATCC 39243. J Bacteriol 187:2084-92 (2005) doi:10.1128/JB.187.6.2084-2092.2005
* Howard-Jones AR and Walsh CT. Enzymatic generation of the chromopyrrolic acid scaffold of rebeccamycin by the tandem action of RebO and RebD. Biochemistry 44:15652-63 (2005) doi:10.1021/bi051706e
